DUMP biosynthesis in Burkholderia pseudomallei (strain 1710b)

Class: Pyrimidine metabolism

Sub-pathway: dUMP from dCTP (dUTP route)
Step 2 of 2: Deoxyuridine 5'-triphosphate nucleotidohydrolase, gene dut (BURPS1710b_1119), UniProt Q3JV72, EC 3.6.1.23
  dUTP + H2O = dUMP + diphosphate + H(+) [RHEA:10248]
  Cofactors: Mg(2+)
  Evidence for the pathway: by sequence model
